Reactions and enzymes of one metabolic pathway
1. xylitol + NADP+ = L-xylulose + NADPH + H+
   enzyme: L-xylulose reductase (EC 1.1.1.10) [Homo sapiens DCXR; Mus musculus Dcxr]; aldose reductase (EC 1.1.1.21) [Homo sapiens AKR1B1; Mus musculus Akr1b7, Akr1b8, Akr1b1; Saccharomyces cerevisiae S288C GRE3];  xylitol dehydrogenase (NADP+) (EC 1.1.1.B64)
   note: natural substrates
   ids: KEGG R01904; MetaCyc L-XYLULOSE-REDUCTASE-RXN; SABIO-RK 1959,8234; BRENDA BR29165,BR52087
2. L-gulonate + NAD+ = 3-dehydro-L-gulonate + NADH + H+
   enzyme: L-gulonate 3-dehydrogenase (EC 1.1.1.45) [Homo sapiens CRYL1; Mus musculus Cryl1]
   note: natural substrates
   ids: KEGG R02640; MetaCyc L-GULONATE-3-DEHYDROGENASE-RXN; SABIO-RK 2539; BRENDA BR29308
3. L-gulonate + NADP+ = aldehydo-D-glucuronate + NADPH + H+
   enzyme: glucuronate reductase (EC 1.1.1.19) [Homo sapiens AKR1A1; Mus musculus Akr1a1]
   note: natural substrates
   ids: MetaCyc GLUCURONATE-REDUCTASE-RXN
4. D-glucopyranuronate = aldehydo-D-glucuronate
   enzyme: no enzyme assigned
   note: natural substrates
   ids: MetaCyc RXN-14693
5. 3-dehydro-L-gulonate = L-xylulose + CO2
   enzyme: dehydro-L-gulonate decarboxylase (EC 4.1.1.34) [Homo sapiens BKGD; Mus musculus Bkgd]
   note: natural substrates
   ids: KEGG R01905; MetaCyc DEHYDRO-L-GULONATE-DECARBOXYLASE-RXN; BRENDA BR293
Gene names in square brackets are Swiss-Prot proteins with that EC number.

Pathway: D-glucuronate degradation I (MetaCyc pathway; reactions matched in BKMS-react)